Regulated entity: UHRF1
Type: protein
Organism: Homo sapiens
Identifier: Q96T88
Protein name: E3 ubiquitin-protein ligase UHRF1

Curated causal relations that act on it:
1. CSNK1D (Casein kinase I isoform delta) up-regulates UHRF1 by phosphorylation at Ser95 (SELSDTDsGCCLGQS).
  Evidence (PMID 23297342; Homo sapiens): We further show that uhrf1 physically interacts with _-trcp1 in a manner dependent on phosphorylation of serine 108 (s108(uhrf1)) within the dsg degron. Furthermore, we demonstrate that s108(uhrf1) phosphorylation is catalyzed by casein kinase 1 delta (ck1_) and is important for the recognition of uhrf1 by scf(_-trcp).
2. Ub:E2 (complex: E2 conjugating enzyme, Ubiquitin) up-regulates the activity of UHRF1 by ubiquitination.
  Evidence (PMID 34199813; Homo sapiens): The ubiquitination process is mediated sequentially by three classes of enzymes consisting of a Ub-activating enzyme E1, a Ub-conjugating enzyme E2, and a Ub ligase E3. Ub is first activated by E1 in an adenosine 5′-triphosphate (ATP)-dependent manner t
3. CDK2 (Cyclin-dependent kinase 2) destabilizes UHRF1 by phosphorylation at Ser675 (KTKVEPYsLTAQQSS).
  Evidence (PMID 26727879; in vitro): UHRF1 is phosphorylated by CDK2/cyclin A. In vitro kinase assay was performed with CDK2/cyclin A using recombinant wild-type UHRF1 or UHRF1-S674A mutant
4. CyclinB/CDK1 (complex: CDK1, CCNB1) destabilizes UHRF1 by phosphorylation at Ser639 (QQEGGFAsPRTGKGK).
  Evidence (PMID 22411829; in vitro): Importantly, the S652ph antibody identifies phosphorylated UHRF1 in mitotic cells and consistently S652 can be phosphorylated by the M phase-specific kinase CDK1-cyclin B in vitro. UHRF1 S652 phosphorylation significantly reduces UHRF1 interaction with USP7 in vitro and in vivo, which is correlated with a decreased UHRF1 stability in the M phase of the cell cycle. In contrast, UHRF1 carrying the S652A mutation, which renders UHRF1 resistant to phosphorylation at S652, is more stable.
5. PIM1 (Serine/threonine-protein kinase pim-1) destabilizes UHRF1 by phosphorylation at Ser311 (S-->R).
  Evidence (PMID 28394343; Homo sapiens): Here we report that UHRF1 is a novel substrate of PIM1 kinase, which could be phosphorylated at Ser311 and therefore promoted to degradation.
6. KDM2B (Lysine-specific demethylase 2B) represses the expression of UHRF1 by transcriptional regulation (indirect).
  Evidence (PMID 25533466; Mus musculus, 3T3-L1 cell): We concluded that FBXL10 recruits the noncanonical PRC1 complex to directly repress Cdk1, Uhrf1, and Pparg that may account for the FBXL10-mediated inhibition of adipogenesis.
7. Noncanonical PRC1 (complex: SKP1, BCOR, RNF2, PCGF1) represses the expression of UHRF1 by transcriptional regulation (indirect).
  Evidence (PMID 25533466; Mus musculus, 3T3-L1 cell): We concluded that FBXL10 recruits the noncanonical PRC1 complex to directly repress Cdk1, Uhrf1, and Pparg that may account for the FBXL10-mediated inhibition of adipogenesis.